# MAP2K2

Organism: Rattus norvegicus
Source: iPTMnet
Note: the organism is that of the substrates

Substrates (phosphorylation sites) (1):
- Mapk3 (mitogen activated protein kinase 3): T203 (UniProt); Y205 (UniProt); PMID 16641100
